RPL10: innate immunity interactions
Curated in InnateDB. Organism: Homo sapiens.

RNF2 (RING1B) physically associates with RPL10 (physical association). anti bait coimmunoprecipitation, epithelial cell, prostate gland, PMID 24457600